TICAM2
Organism: Homo sapiens
Identifier: Q86XR7
Protein name: TIR domain-containing adapter molecule 2

Regulation collected from pathway and interaction resources:
1. TLR4 (Toll-like receptor 4) activates TICAM2 [HINT, HPRD, InnateDB, IntAct, KEGG, KEGG-MEDICUS, Lit-BM-17, SIGNOR, SPIKE, Wang; PMID 14517278, 14519765, 14556004, 17258210, 18221795, 21829704, 21903422, 22139835, 24265315, 25736436, 16410796]
2. TLR2 (Toll-like receptor 2) activates TICAM2 [SIGNOR, SPIKE; PMID 22664090, 20072711]
3. IRAK1 (Interleukin-1 receptor-associated kinase 1) acts on TICAM2 [HPRD, PhosphoPoint; PMID 12721283]
4. IRAK2 (Interleukin-1 receptor-associated kinase-like 2) acts on TICAM2 [HPRD, PhosphoPoint; PMID 12721283]
5. IRAK3 (Interleukin-1 receptor-associated kinase 3) acts on TICAM2 [HPRD, PhosphoPoint; PMID 12721283]
6. IRAK4 (Interleukin-1 receptor-associated kinase 4) acts on TICAM2 [HPRD, PhosphoPoint, Wang; PMID 12721283]
7. PRKCE (Protein kinase C epsilon type) activates TICAM2 [PhosphoSite, RLIMS-P, SIGNOR, iPTMnet; PMID 16757566]
8. TLR9 (Toll-like receptor 9) activates TICAM2 [SIGNOR; PMID 22664090]
9. AR (Androgen receptor) regulates transcription of TICAM2 [HTRIdb; PMID 20610535]
10. Phosphorylation at Ser16 by PRKCE [PhosphoSite, RLIMS-P, SIGNOR; PMID 16757566]
11. Binding partners, no direction known: IL1R1 [HPRD, SPIKE, Wang; PMID 12721283, 17145710]; IL1RAP [HPRD, SPIKE, Wang; PMID 12721283, 17145710]; SARM1 [HINT, Lit-BM-17; PMID 17258210, 26592460]; TICAM2 [HINT, HPRD, InnateDB; PMID 14519765, 17258210, 24255114]; TLR3 [HPRD, Macrophage; PMID 14519765]

Intercellular roles and location: intracellular, plasma membrane
SIGNOR pathways: Macrophage polarization; Toll like receptors